Caption: Glucose metabolism pathway. PDH converts pyruvate to acetyl-CoA, which enters into Krebs cycle to generate ATP. However, cancer cells have predilection to anaerobic glycolysis leading to lactate accumulation. This process is facilitated by overexpression of IGF-1, hyperactivation of hexokinase and thiamine deficiency, which are frequently observed in the malignancy (CoA, coenzyme A; IGF-1, insulin-like growth factor 1; LDH, lactate dehydrogenase; PDH, pyruvate dehydrogenase complex).
Paper: Acute renal failure and type B lactic acidosis as first manifestation of extranodal T-cell lymphoblastic lymphoma. Seongseok Yun, et al. BMJ Case Rep. 2014;2014:bcr2014205044. PMC4054106, F4
Pathway figure: Glucose metabolism pathway
